solute carrier family 9 (sodium/hydrogen exchanger), member 9
KEGG ortholog K14725
Symbol: SLC9A9, NHE9

Diseases:
* Autism (H02111)

Functional classification:
* KEGG Orthology (KO) > Brite Hierarchies > Protein families: signaling and cellular processes > Transporters
* Transporters > Solute carrier family (SLC) > SLC9: Na+/H+ exchanger

Genes in model organisms:
* Homo sapiens (human): SLC9A9
* Mus musculus (house mouse): Slc9a9
* Rattus norvegicus (rat): Slc9a9

Cross-references:
* GO: 0015385
* TC: 2.A.36.1

References:
* Brett CL et al. Evolutionary origins of eukaryotic sodium/proton exchangers. Am J Physiol Cell Physiol 288:C223-39 (2005) doi:10.1152/ajpcell.00360.2004
